CFC1B (Homo sapiens): relations recorded in Comparative Toxicogenomics Database

CFC1B is affected by aflatoxin B1 [PMID 27153756]; benzo[a]pyrene [PMID 27901495].